Citalopram Action Pathway
Source: PathBank, through Pathway Commons. Organism: Homo sapiens.
Genes (42): ABCC8, ALG10B, AOX1, ATP1A1, ATP1A2, ATP1A3, ATP1A4, ATP1B1, ATP1B2, ATP1B3, CACNA1A, CACNA1C, CACNA1G, CACNA1H, CACNA2D2, CACNB1, CHRNA4, CHRNB2, CYP2C19, CYP2D6, CYP3A7, FXYD2, GRIN1, GRIN2A, GRIN3A, KCND2, KCNE2, KCNH2, KCNIP2, KCNQ2, KCNQ3, KCNQ4, KCNQ5, MAOA, MAOB, ORAI1, SCN10A, SCN1B, SCN5A, SNTA1, SNTB1, SNTB2
Small molecules (14): 1-[3-(dimethylamino)propyl]-1-(4-fluorophenyl)-1,3-dihydro-2-benzofuran-5-carbonitrile; Citalopram N-oxide; Citalopram aldehyde; Citalopram propionic acid; Didemethylcitalopram; N-Desmethylcitalopram; ammonia; calcium(2+); dimethylamine; formaldehyde; hydrogen peroxide; methylamine; potassium(1+); sodium(1+)
Pathway Commons derived these pairs by rule from the database's reactions. Any PMIDs belong to those reactions, and may not test the pair.

Relations between its molecules:
Each of ABCC8, KCND2, KCNE2, KCNH2, KCNIP2 catalyses a step that precedes the step catalysed by ATP1A1, ATP1A2, ATP1A3, ATP1A4, ATP1B1, ATP1B2, ATP1B3, FXYD2 [PMID 2430951, 2477373, 2559024, 2838329, 8798450, 8918259 and 64 more].
ALG10B catalyses a step that precedes the step catalysed by ATP1A1, ATP1A2, ATP1A3, ATP1A4, ATP1B1, ATP1B2, ATP1B3, FXYD2.
Each of ATP1A1, ATP1A2, ATP1A3, ATP1A4, ATP1B1, ATP1B2, ATP1B3, FXYD2 catalyses a step that precedes the step catalysed by CHRNA4, CHRNB2, SCN10A, SCN1B, SCN5A [PMID 1309946, 1325650, 2430951, 2477373, 2559024, 2838329 and 51 more]; SNTA1, SNTB1, SNTB2.
Each of CHRNA4, CHRNB2 catalyses a step that precedes the step catalysed by ATP1A1, ATP1A2, ATP1A3, ATP1A4, ATP1B1, ATP1B2, ATP1B3, FXYD2 [PMID 1309946, 1325650, 2430951, 2477373, 2559024, 2838329 and 51 more].
Each of CYP2C19, CYP3A7 catalyses a step that precedes the step catalysed by CYP2D6 [PMID 28478157, 31629065].
Didemethylcitalopram is consumed under control of MAOA, MAOB.
N-Desmethylcitalopram is consumed under control of CYP2D6, MAOA, MAOB.
1-[3-(dimethylamino)propyl]-1-(4-fluorophenyl)-1,3-dihydro-2-benzofuran-5-carbonitrile is consumed under control of CYP2C19, CYP2D6, CYP3A7, MAOA, MAOB.
Citalopram aldehyde is consumed under control of AOX1.
Didemethylcitalopram is used to produce Citalopram aldehyde, ammonia, hydrogen peroxide.
N-Desmethylcitalopram is used to produce Citalopram aldehyde, Didemethylcitalopram, formaldehyde, hydrogen peroxide, methylamine.
1-[3-(dimethylamino)propyl]-1-(4-fluorophenyl)-1,3-dihydro-2-benzofuran-5-carbonitrile is used to produce Citalopram N-oxide, Citalopram aldehyde, N-Desmethylcitalopram, dimethylamine, formaldehyde, hydrogen peroxide.
Citalopram aldehyde is used to produce Citalopram propionic acid, hydrogen peroxide.
AOX1 controls production of hydrogen peroxide [PMID 43154, 6380540, 11050152, 11306106, 14709625, 22279051]; Citalopram propionic acid.
CYP2C19 controls production of formaldehyde [PMID 15616152]; N-Desmethylcitalopram.
CYP2D6 controls production of Citalopram N-oxide, Didemethylcitalopram, N-Desmethylcitalopram, formaldehyde; hydrogen peroxide [PMID 25061110].
CYP3A7 controls production of N-Desmethylcitalopram, formaldehyde.
MAOA controls production of ammonia [PMID 4398930, 6408492, 8211186, 8515683]; hydrogen peroxide [PMID 2764901, 3996536, 4156831, 4398930, 6408492, 8211186 and 12 more]; Citalopram aldehyde, dimethylamine, methylamine.
MAOB controls production of ammonia [PMID 4016087, 6788990]; hydrogen peroxide [PMID 3996536, 4016087, 4156831, 6788990, 8255365, 8920635 and 9 more]; Citalopram aldehyde, dimethylamine, methylamine.
Each of ABCC8, KCND2, KCNE2, KCNH2, KCNIP2 controls transport of the chemical potassium(1+) [PMID 9023774, 9230439, 9452476, 9831708, 10025409, 10219239 and 51 more].
ALG10B controls transport of the chemical potassium(1+).
Each of CACNA1A, CACNB1, GRIN1, GRIN2A, ORAI1 controls transport of the chemical calcium(2+) [PMID 1309948, 2457808, 2844759, 5961668, 6218823, 8107964 and 49 more].
Each of CACNA1C, CACNA2D2 controls transport of the chemical calcium(2+) [PMID 1309948, 2457808, 2844759, 5961668, 6218823, 7641683 and 63 more].
Each of CACNA1G, CACNA1H, GRIN3A, KCNQ2, KCNQ3, KCNQ4, KCNQ5 controls transport of the chemical calcium(2+).
Each of CHRNA4, CHRNB2 controls transport of the chemical sodium(1+) [PMID 1309946, 1325650, 7720699, 8626462, 8987816, 9037075 and 38 more]; potassium(1+); calcium(2+) [PMID 1309948, 2457808, 2844759, 5961668, 6218823, 8107964 and 49 more].
Each of SCN10A, SCN1B, SCN5A controls transport of the chemical sodium(1+) [PMID 1309946, 1325650, 7720699, 8626462, 8987816, 9037075 and 38 more].
Each of SNTA1, SNTB1, SNTB2 controls transport of the chemical sodium(1+).
Found in complexes with one another: ATP1A1, ATP1A2, ATP1A3, ATP1A4, ATP1B1, ATP1B2, ATP1B3, FXYD2 [PMID 14681455, 18075585, 19542013, 21228272, 25772291, 35803952 and 1 more].
Found in complexes with one another: CACNA1A, CACNA2D2, CACNB1.
Found in complexes with one another: GRIN1, GRIN2A, GRIN3A [PMID 14681455, 18184566, 19793963, 22246434, 24386575, 25556790 and 1 more].
Found in complexes with one another: CHRNA4, CHRNB2 [PMID 12202488].
Found in complexes with one another: KCND2, KCNIP2 [PMID 11747815, 14681455].
Found in complexes with one another: SCN10A, SCN1B.